SLC10A5 (Homo sapiens): relations recorded in Comparative Toxicogenomics Database

SLC10A5 is affected by 2,3,7,8-tetrachlorodibenzodioxine [PMID 26159488]; 2-palmitoylglycerol [PMID 37199045]; Arsenic [PMID 21291286]; BKM120 [PMID 36139627]; N(alpha)-methyl-L-tryptophan [PMID 31054353]; O-methyleugenol [PMID 32234424]; aflatoxin B1 [PMID 27153756]; aristolochic acid A [PMID 33212167]; benzo[a]pyrene [PMID 27901495, 32234424]; cisplatin [PMID 27392435]; endosulfan [PMID 26159488]; perfluorononanoic acid [PMID 32588087]; pinostrobin [PMID 37164308]; sodium arsenite [PMID 34032870]; sotorasib [PMID 36139627]; sunitinib [PMID 31533062]; trametinib [PMID 36139627]; tris(2-butoxyethyl) phosphate [PMID 29024780].